MNXR118235: reaction in the MetaNetX namespace

Reaction: L-alanine (MNXM1105732) + 2-methylpropanal (MNXM5189) = pyruvate (MNXM23) + 2-methylpropan-1-amine (MNXM3816)
Mass and charge balanced.
EC numbers: 2.6.1

The same reaction in each source database:
- MetaCyc RXN-13670: isobutanal + L-alanine <=> 2-methylpropan-1-amine + pyruvate
- ModelSEED rxn44533: L-Alanine + isobutanal = Pyruvate + Isobutylamine
